Automatic matches of the figure's words to Homo sapiens gene names (unchecked): MYC, TF, MAX

Caption: Schematic diagram of the mitogen activated protein kinase (MAPK) signaling pathway. Exposure to extracellular ligands leads to dimerization, autophosphorylation, and activation of receptor tyrosine kinases (RTK). This triggers recruitment of adaptor proteins and nucleotide exchange factors (not shown) that enhance GDP/GTP exchange leading to RAS activation (RAS-GTP). RAF, the first MAPK of the cascade, is activated through a multistep process including RAS binding, recruitment to the plasma membrane, conformational change, phosphorylation (P), and dimerization. Activated RAF phosphorylates and activates the gatekeeper kinase MEK which in turn phosphorylates ERK. Activated ERK directly or indirectly regulates a plethora of cytoplasmic and nuclear substrates including transcription factors (TF), such as transcriptional regulators of MYC expression. In addition, ERK directly phosphorylates the transcription factor MYC which enhances its stability. TF-mediated alterations of gene expression profiles are relevant for cell cycle progression and proliferation. The different modes of negative feedback regulation of RAS-RAF-MEK-ERK signaling are not shown.
Paper: MYC and RAF: Key Effectors in Cellular Signaling and Major Drivers in Human Cancer. Eduard Stefan, et al. Curr Top Microbiol Immunol. 2017;407:117-151. PMC6250427, Fig. 4
Pathway figure: Mitogen activated protein kinase (MAPK) signaling pathway
